Data on one enzyme class from the literature (BRENDA) (part 1 of 2)

Reaction and mechanism:
- CDP-diacylglycerol + L-serine = CMP + (3-sn-phosphatidyl)-L-serine (the enzyme appears to catalyze a ping-pong reaction); Escherichia coli [Dowhan 1981]
- CDP-diacylglycerol + L-serine = CMP + (3-sn-phosphatidyl)-L-serine (two-step ping-pong reaction mechanism involving covalently bound enzyme-phosphatidyl intermediate); Escherichia coli [Dowhan 1992]

Natural substrates and products:
- CDP-diacylglycerol + L-serine -> CMP + (3-sn-phosphatidyl)-L-serine; Escherichia coli, Oryza sativa Japonica Group [Zhang 2009, Ma 2016]
- CDP-diacylglycerol + L-serine -> CMP + 3-O-sn-phosphatidyl-L-serine (increase in activity caused by phosphatidylglycerol and diphosphatidylglycerol is physiologically relevant. It may be part of a regulatory mechanism that keeps the balance between phosphatidylethanolamine and the sum of phosphatidylglycerol and diphosphatidylglycerol); Escherichia coli [Rilfors 1999]
- CDP-diacylglycerol + L-serine -> CMP + 3-O-sn-phosphatidyl-L-serine (possible regulatory mechanism: cross-feedback regulatory model which assumes two forms of phosphatidylserine synthase, only molecules bound with acidic phospholipids of the membrane are active in phosphatidylserine synthesis, whereas others in the cytoplasm are latent); Escherichia coli [Matsumoto 1997]
- CDP-diacylglycerol + L-serine -> CMP + 3-O-sn-phosphatidyl-L-serine (the enzyme catalyzes the first committed step in the biosynthesis of phosphatidylethanolamine); Escherichia coli [Carman 1979]
- CDP-diacylglycerol + L-serine -> CMP + 3-O-sn-phosphatidyl-L-serine (the enzyme participates in the biosynthesis of phosphatidylethanolamine); Escherichia coli [Ishinaga 1974]

Substrates and products:
- enzyme catalyzes exchange reaction between CMP and CDP-diglyceride; Escherichia coli [Larson 1976, Raetz 1974, Dowhan 1981]
- enzyme catalyzes exchange reaction between dCDP-diglyceride and dCDP-diglyceride; Escherichia coli [Larson 1976]
- the enzyme also catalyzes the exchange reaction between Ser and phosphatidylserine; Escherichia coli [Larson 1976, Raetz 1974, Dowhan 1981]
- the enzyme is specific for the L-glycerol-3-phosphate isomer of the liponucleotide and does not recognize the D-isomer of the 1-monoacyl derivative; Escherichia coli [Carman 1979]
- very low activity with (less than 10% compared to CDP-1,2-diacylglycerol with fatty acids from lecithin): CDP-2,3-bis-O-(geranylgeranyl)-sn-glycerol, CDP-1,2-bis-O-(geranylgeranyl)-sn-glycerol, CDP-2,3-bis-O-(phytanyl)-sn-glycerol; Escherichia coli [Morii 2003]
- CDP-1,2-bis-O-(oleoyl)-sn-glycerol + L-serine -> CMP + 1,2-bis-O-(oleoyl)-sn-glycero-3-phospho-L-serine (41% of the activity compared to CDP-1,2-diacylglycerol with fatty acids from lecithin); Escherichia coli [Morii 2003]
- CDP-1,2-diacylglycerol + L-serine -> CMP + 1,2-diacyl-sn-glycerol-3-phospho-L-serine (fatty acids from lecithin); Escherichia coli [Morii 2003]
- CDP-1,2-dicaproyl-DL-glycerol + L-Ser -> CMP + 3-O-sn-1,2-dicaproylphosphatidylserine; Escherichia coli [Dowhan 1981, Ishinaga 1974]
- CDP-1,2-dipalmitoyl-L-glycerol + L-Ser -> CMP + 1,2-dipalmitoylphosphatidylserine; Escherichia coli, Vibrio parahaemolyticus [Dowhan 1981, Ishinaga 1974, Huang 2020]
- CDP-1,2-distearoyl-L-glycerol + L-Ser -> CMP + 1,2-distearoylphosphatidylserine; Vibrio parahaemolyticus [Huang 2020]
- CDP-2,3-bis-O-(oleoyl)-sn-glycerol + L-serine -> CMP + 2,3-bis-O-(oleoyl)-sn-glycero-1-phospho-L-serine (17% of the activity compared to CDP-1,2-diacylglycerol with fatty acids from lecithin); Escherichia coli [Morii 2003]
- CDP-diacylglycerol + glycerol -> CMP + phosphatidylglycerol (low activity); Escherichia coli [Larson 1976]
- CDP-diacylglycerol + H2O -> CMP + phosphatidic acid; Escherichia coli [Larson 1976]
- CDP-diacylglycerol + H2O -> CMP + phosphatidic acid (at 1% of the synthetic rate the enzyme catalyzes the hydrolysis of phosphatidylserine to CMP and phosphatidic acid); Escherichia coli [Dowhan 1981]
- CDP-diacylglycerol + L-Ser -> CMP + 3-O-sn-phosphatidyl-L-serine; Escherichia coli, Bacillus subtilis [Larson 1976, Dowhan 1981, Dowhan 1992, Raetz 1972, Carman 1979, Ishinaga 1974, Louie 1986, Rilfors 1999, Matsumoto 1997]
- CDP-diacylglycerol + L-Ser -> CMP + 3-O-sn-phosphatidyl-L-serine (reaction proceeds with retention of configuration at phosphorus, which suggests a two-step mechanism involving a phosphatidyl-enzyme intermediate); Escherichia coli [Raetz 1987]
- CDP-diacylglycerol + L-Ser <=> CMP + 3-O-sn-phosphatidyl-L-serine (equilibrium strongly favors synthesis of phosphatidylserine); Escherichia coli [Raetz 1974]
- CDP-diacylglycerol + L-serine -> CMP + (3-sn-phosphatidyl)-L-serine; Arabidopsis thaliana, Oryza sativa, Candida albicans [Yamaoka 2011, Yin 2013, Cassilly 2017]
- CDP-diacylglycerol + sn-glycero-3-phosphate -> CMP + phosphatidylglycerophosphate; Escherichia coli [Raetz 1974]
- CDP-diacylglycerol + sn-glycero-3-phosphate -> CMP + phosphatidylglycerophosphate (low activity); Escherichia coli [Larson 1976]
- CDP-dipalmitoylglycerol + L-serine -> CMP + (3-sn-phosphatidyl)-L-serine; Vibrio parahaemolyticus [Huang 2019]
- phosphatidylserine + H2O -> ?; Escherichia coli [Larson 1976]

Metals and ions:
- Ca2+ (dependent on); Arabidopsis thaliana [Yamaoka 2011]
- Ca2+ about 50% residual activity; Vibrio parahaemolyticus [Huang 2020]
- Fe2+ about 50% residual activity; Vibrio parahaemolyticus [Huang 2020]
- Mg2+ about 40% residual activity; Vibrio parahaemolyticus [Huang 2020]
- Zn2+ about 20% residual activity; Vibrio parahaemolyticus [Huang 2020]

Activators (+):
- activity of phosphatidylserine synthase depends significantly on the nature and level of the lipids in the matrix, at which the enzyme is operating; Escherichia coli [Linde 2004]
- optimal activity is dependent on ionic strength, 0.3 or higher; Escherichia coli [Dowhan 1981]
- the enzyme reconstituted with lipid vesicles of various compositions exhibits practically no activity in the absence of a detergent and with the substrate CDP-diacylglycerol present only in the lipid vesicles. Inclusion of octylglucoside in the assay mixture increases the activity 20- to 1000fold, the degree of activation depends on the lipid composition of the vesicles. Inclusion of additional CDP-diacylglycerol in the assay mixture increases the activity 5- to 25-fold. When the fraction of phosphatidylglycerol is increased from 15 to 100 mol% in the vesicles the activity increases 10fold using the assay mixture containing octylglucoside. The highest activities are exhibited with the anionic lipids diphosphatidylglycerol and phosphatidic acid while phosphatidylinositol gives lower activity; Escherichia coli [Rilfors 1999]
- cardiolipin (activates. The enzyme is completely desensitized by treatment for 5 min at 40°C against the effect of cadiolipin without loss of activity); Escherichia coli [Ishinaga 1974]
- diphosphatidylglycerol (membrane association and activity of PtdSer synthase is increased, studied with mixed micelles containing phosphatidylglycerol (one charge) or diphosphatidylglycerol (two charges), the two main anionic membrane lipids in Escherichia coli); Escherichia coli [Linde 2004]
- phosphatidylethanolamine (slightly activates. The enzyme is completely desensitized by treatment for 5 min at 40°C against the effect of phosphatidylethanolamine without loss of activity); Escherichia coli [Ishinaga 1974]
- phosphatidylglycerol (membrane association and activity of PtdSer synthase is increased, studied with mixed micelles containing phosphatidylglycerol (one charge) or diphosphatidylglycerol (two charges), the two main anionic membrane lipids in Escherichia coli); Escherichia coli [Linde 2004]
- Triton X-100 (dependent on nonionic detergent, at 0.1 mM CDP-diacylglycerol optimal activity occurs at a Triton to substrate molar ratio of 8:1); Escherichia coli [Dowhan 1992]
- Triton X-100 (enzyme is dependent on a nonionic detergent such as Triton X-100); Escherichia coli [Dowhan 1981]
- Triton X-100 (increasing levels of Triton X-100 at low molecular ratios of Triton X-100 to CDP-diacylglycerol stimulate); Escherichia coli [Carman 1979]

Inhibitors (-):
- Triton X-100 (inhibits activity as the molar ratio of Triton X-100 to CDP-diacylglycerol raises beyond the point of maximal activity); Escherichia coli [Carman 1979]

KM:
- 0.043 mM for CDP-diacylglycerol (pH 7.5, 37°C); Candida albicans [Cassilly 2017]
- 0.085 mM for L-Ser (pH 7.2, 37°C, membrane-bound enzyme); Escherichia coli [Ishinaga 1974]
- 1.24 mM for L-serine (pH 7.5, 37°C); Candida albicans [Cassilly 2017]

Specific activity:
- 0.34 µmol/min/mg (extract supernatant); Escherichia coli [Zhang 2009]
- 1.31 µmol/min/mg; Escherichia coli [Raetz 1974]
- 13.62 µmol/min/mg (purification step Sephadex G-75); Escherichia coli [Zhang 2009]
- 2.62 µmol/min/mg (after ammonium sulfate precipitation); Escherichia coli [Zhang 2009]
- 33 µmol/min/mg; Escherichia coli [Larson 1976]
- 39 µmol/min/mg; Escherichia coli [Dowhan 1981, Dowhan 1992]
- 7.86 µmol/min/mg (purification step SP-Sepharose HP); Escherichia coli [Zhang 2009]

Function:
- malfunction (a phosphatidylserine synthase deletion mutant lacks phosphatidylserine, has decreased phosphatidylethanolamine, exhibits defects in cell wall integrity, mitochondrial function, filamentous growth, and is avirulent in a mouse model of systemic candidiasis); Candida albicans [Chen 2010]
- malfunction (disruption of PSS1 causes severe dwarfism, smaller lateral organs and reduced size of inflorescence meristem. Both cell division and cell elongation are affected in the pss1-1 mutant. The defect in meristem maintenance is recovered and the expression of WUS and CLV3 are restored in the pss1-1 clv1-1 double mutant. Both shootstemless (STM) and brevipedicellus (BP) are upregulated, and auxin distribution is disrupted in rosette leaves of pss1-1 mutant, expression of BP, which is also a regulator of internode development, is lost in the pss1-1 inflorescence stem. Phenotypes, detailed overview); Arabidopsis thaliana [Liu 2013]
- malfunction (mutation of OsPSS-1 leads to compromised delivery of CESA4 and secGFP towards the cell surface, resulting in weakened intercellular adhesion and disorganized cell arrangement in parenchyma. The Dwarf phenotype of shortened uppermost internode 1 (sui1) is caused by mutations in phosphatidylserine synthase. The phenotype of sui1-4 is caused largely by the reduction in cellulose contents in the whole plant and detrimental delivery of pectins in the uppermost internode. sui1-4 plants exhibit compromised secretion. The mutants show reduced length of both panicles and internodes, especially the uppermost internode, accompanied with reduced fertility, decreased grain size and slightly increased tiller number, defective pectin secretion, detailed overview. A large amount of OsCESA4 remained in the cytoplasm in the mutant, most likely due to failure in delivery to the plasma membrane); Oryza sativa Japonica Group [Ma 2016]
- physiological function (expression of Cho1 in a Saccharomyces cerevisiae Cho1 deletion mutant rescues the mutant's growth defect in the absence of ethanolamine supplementation. An Saccharomyces cerevisiae Cho1 deletion mutant expressing Cryptococcus neoformans Cho1 has phosphatidylserine synthase activity. Expression of Cho1 in Cryptococcus neoformans is essential for mitochondrial function and cell viability. Its deficiency cannot be complemented by ethanolamine or choline supplementation); Cryptococcus neoformans [Konarzewska 2019]
- physiological function (expression of Escherichia coli phosphatidylserine synthase PssA in various membrane compartments with distinct membrane topologies in yeast cells lacking phosphatidylserine synthase Cho1. PssA is able to complement loss of Cho1 when targeted to the endoplasmic reticulum, peroxisome, or lipid droplet membranes. Synthesised phosphatidylserine can be converted to phosphatidylethanolamine by Psd1, the mitochondrial phosphatidylserine decarboxylase. PssA which has been integrated into the mitochondrial inner membrane from the matrix side can partially complement the loss of Cho1); Escherichia coli [Shiino 2020]
- physiological function (knockdown of PSS in Salicornia europaea suspension cells results in reduced phosphatidylserine content, decreased cell survival rate, and increased plasma membrane depolarization and K+ efflux in presence of 400 or 800 mM NaCl. The upregulation of PSS leads to increased phosphatidylserine and phosphatidylethanolamine levels and enhanced salt tolerance in Arabidopsis, along with a lower accumulation of reactive oxygen species, less membrane injury, less plasma membrane depolarization and higher K+/Na+ ratio in the transgenic lines than in wild-type); Salicornia europaea [Lv 2020]
- physiological function (phosphatidylserine synthase 1 is required for inflorescence meristem and organ development in Arabidopsis thaliana. Phosphatidylserine, a quantitatively minor membrane phospholipid, is involved in many biological processes besides its role in membrane structure, e.g. it is required for microspore development. Expression of both genes WUSCHEL (WUS) and CLAVATA3 (CLV3) depend on PSS1. PSS1 plays essential roles in inflorescence meristem maintenance through the WUS-CLV pathway, and in leaf and internode development by differentially regulating the class I KNOX genes. PSS1 is involved in a lot of developmental processes and is vital for postembryonic development of Arabidopsis thaliana. PSS1 regulates auxin distribution during leaf development); Arabidopsis thaliana [Liu 2013]
- physiological function (phosphatidylserine synthase genes regulate the development of intercalary meristem for internode elongation and also the cell expansion of the panicle stem rachis in rice); Oryza sativa [Yin 2013]
- physiological function (phosphatidylserine synthase1 is required for microspore development in Arabidopsis thaliana); Arabidopsis thaliana [Yamaoka 2011]
- physiological function (the enzyme is essential for cell wall integrity and virulence in Candida albicans); Candida albicans [Chen 2010]
- physiological function (the phosphatidylserine synthase Cho1-/- and phosphatidylserine decarboxylase Psd1-/- Psd2-/- mutations cause similar changes in levels of phosphatidic acid, phosphatidylglycerol, phosphatidylinositol and phosphatidylserine. Only slight changes are seen in phosphatidylethanolamine and phosphatidylcholine levels. In the Cho1-/- mutant, phosphatidylserine is essentially absent); Candida albicans [Cassilly 2017]
- physiological function (the primary role of PSS enzymes is (3-sn-phosphatidyl)-L-serine biosynthesis, and isozyme PPS1 regulates post-Golgi vesicle secretion to intercellular spaces, the enzyme function is associated with exocytosis. Isozyme PSS1 plays a potential role in mediating cell expansion by regulating secretion of cell wall components); Oryza sativa Japonica Group [Ma 2016]
- physiological function (transient expression of PSS1 in Nicotiana benthamiana leaves increased phosphatidylserine abundance. Overexpression of PSS1 in an in vivo root transgenic system for sweet potato markedly decreases cellular Na+ accumulation in salinized transgenic roots compared with adventitious roots. The overexpression of PSS1 enhances salt-induced Na+/H+ antiport activity and increases plasma membrane Ca2+-permeable channel sensitivity to NaCl and H2O2 in the transgenic roots. Compared with the wild-type plants, the transgenic lines present decreased Na+ accumulation, enhanced Na+ exclusion, and increased plasma membrane Ca2+-permeable channel sensitivity to NaCl and H2O2 in the roots); Ipomoea batatas [Yu 2020]

Expression:
- Cho1 expression in the Pah1 mutant lacking phosphatidate phosphatase is induced through the inositol-sensitive upstream activation sequence (UASINO), a cis-acting element for the phosphatidatecontrolled Henry (Ino2-Ino4/Opi1) regulatory circuit. Loss of the DGK1-encoded diacylglycerol kinase, which converts diacylglycerol to phosphatidate, partially suppresses the mutant Pah1-mediated induction of Cho1 and phosphatidylserine synthase activity; Saccharomyces cerevisiae [Han 2017]
- Pss is expressed mainly during the exponential phase; Vibrio parahaemolyticus [Huang 2019]
- up-regulated (expression is induced by increase in salinity); Salicornia europaea [Lv 2020]

Localisation:
- OsPSS-1 localizes to organelles associated with exocytosis; Oryza sativa Japonica Group [Ma 2016]
- cytoplasm (possible regulatory mechanism: cross-feedback regulatory model which assumes two forms of phosphatidylserine synthase, only molecules bound with acidic phospholipids of the membrane are active in phosphatidylserine synthesis, whereas others in the cytoplasm are latent); Escherichia coli [Matsumoto 1997]
- endoplasmic reticulum; Oryza sativa Japonica Group, Cryptococcus neoformans, Salicornia europaea [Ma 2016, Konarzewska 2019, Lv 2020]
- endoplasmic reticulum membrane (isoform PSS1 is localized in endoplasmic reticulum membrane during pollen development); Arabidopsis thaliana [Yamaoka 2011]
- endosome (early endosomes); Oryza sativa Japonica Group [Ma 2016]
- Golgi apparatus; Oryza sativa Japonica Group [Ma 2016]
- membrane; Bacillus subtilis, Escherichia coli [Matsumoto 1997, Linde 2004]
- membrane (normal function of the enzyme involves membrane association which is primarily induced by the presence of a membrane-associated substrate); Escherichia coli [Louie 1986]
- membrane (possible regulatory mechanism: cross-feedback regulatory model which assumes two forms of phosphatidylserine synthase, only molecules bound with acidic phospholipids of the membrane are active in phosphatidylserine synthesis, whereas others in the cytoplasm are latent); Escherichia coli [Matsumoto 1997]
- nucleus (isoform PSS1 is localized in nuclei during pollen development); Arabidopsis thaliana [Yamaoka 2011]
- plasma membrane; Oryza sativa Japonica Group [Ma 2016]
- ribosome; Escherichia coli [Matsumoto 1997]
- ribosome (predominantly associated with. The enzyme is associated with both 50 and 30S subunit); Escherichia coli [Raetz 1972]
- ribosome (tightly bound to ribosome); Escherichia coli [Larson 1976, Raetz 1974, Dowhan 1981]
- trans-Golgi network; Oryza sativa Japonica Group [Ma 2016]

Source tissue:
- quantitative reverse transcription polymerase chain reaction (qRT-PCR) analyses of wild-type plants reveals that OsPSS-1 is expressed in various organs, including roots, culms, and leaves, with the highest expression in panicles; Oryza sativa Japonica Group [Ma 2016]
- anther (isoform PSS1 promoter activity is prominent in developing anthers); Arabidopsis thaliana [Yamaoka 2011]
- culm; Oryza sativa Japonica Group [Ma 2016]
- embryo; Arabidopsis thaliana [Yamaoka 2011]
- flower; Arabidopsis thaliana [Liu 2013]
- internode; Oryza sativa, Arabidopsis thaliana [Yin 2013, Liu 2013]
- internode (especially the uppermost); Oryza sativa Japonica Group [Ma 2016]
- internode (isozyme OsPSS-1 gene is expressed predominantly in elongating cells); Oryza sativa Japonica Group [Ma 2016]
- leaf; Oryza sativa Japonica Group [Ma 2016]
- leaf (low expression); Oryza sativa [Yin 2013]
- leaf vein; Arabidopsis thaliana [Yamaoka 2011]
- microspore; Arabidopsis thaliana [Yamaoka 2011]
- panicle; Oryza sativa, Oryza sativa Japonica Group [Yin 2013, Ma 2016]
- pollen; Arabidopsis thaliana [Yamaoka 2011]
- root; Oryza sativa, Oryza sativa Japonica Group, Ipomoea batatas [Yin 2013, Ma 2016, Yu 2020]
- root vascular cell; Arabidopsis thaliana [Yamaoka 2011]
- rosette leaf; Arabidopsis thaliana [Liu 2013]
- seedling; Arabidopsis thaliana, Oryza sativa Japonica Group [Liu 2013, Ma 2016]
- stem; Arabidopsis thaliana [Liu 2013]
- trichome; Arabidopsis thaliana [Yamaoka 2011]

Variants:
- generation of PSS1 T-DNA insertion disruption mutant pss1-1, Salk 128223, and of the pss1-1 clv1-1 double mutant, phenotypes, overview; Arabidopsis thaliana [Liu 2013]
- mutants in the pss gene stop growing after 4 to 5 generations at the restruiction temperature 42°C. The enzyme isolated from such mutants is also temperature-labile; Escherichia coli [Dowhan 1992]
- H131A strong decrease in of catalytic activity; Vibrio parahaemolyticus [Huang 2020]
- H352A strong decrease of catalytic activity; Vibrio parahaemolyticus [Huang 2020]

Subunits:
- x * 37000, SDS-PAGE; Homo sapiens [Morita 2012]
- x * 52817, calculation from nucleotide sequence; Escherichia coli [Dowhan 1992]
- x * 53300, protein including His-tag, calculated from sequence; Vibrio parahaemolyticus [Huang 2019]
- x * 54000, SDS-PAGE; Escherichia coli [Larson 1976, Dowhan 1981]
- x * 55500, calculated from amino acid sequence; Homo sapiens [Morita 2012]

Molecular weight:
- 37000 Da (x * 37000, SDS-PAGE); Homo sapiens [Morita 2012]
- 500000 Da; Escherichia coli [Dowhan 1992]
- 500000 Da (glycerol gradient centrifugation); Escherichia coli [Dowhan 1981]
- 52800 Da (theoretical); Escherichia coli [Zhang 2009]
- 52817 Da (x * 52817, calculation from nucleotide sequence); Escherichia coli [Dowhan 1992]
- 53000 Da (determined by SDS-PAGE); Escherichia coli [Zhang 2009]
- 54000 Da (x * 54000, SDS-PAGE); Escherichia coli [Larson 1976, Dowhan 1981]
- 55500 Da (x * 55500, calculated from amino acid sequence); Homo sapiens [Morita 2012]

pH optimum:
- 7 (transphosphatidylation); Escherichia coli [Zhang 2009]
- 7-8.5; Escherichia coli [Dowhan 1981]
- 8 (hydrolysis); Escherichia coli [Zhang 2009]

pH range:
- 6.5-9.5; Escherichia coli [Zhang 2009]

Temperature optimum:
- 35 °C (activity assay); Escherichia coli [Zhang 2009]
- 40; Vibrio parahaemolyticus [Huang 2020]

pI:
- 9.2 (calculated from sequence, protein including His-tag); Vibrio parahaemolyticus [Huang 2019]

Stability:
- high ionic strength buffers are neceassary to prevent irreversible precipitation and inactivation of the enzyme; Escherichia coli [Larson 1976]

Storage:
- -20°C, stable for ar least 1 month; Escherichia coli [Larson 1976]
- 4°C, 25% loss after 1 months; Escherichia coli [Larson 1976]

Crystal structure:
- molecular modeling of structure. Histidine and lysine residues of the two HKD motifs are present in the catalytic site; Vibrio parahaemolyticus [Huang 2020]

Cloning:
- expressed in Escherichia coli M15 (pREP4) cells; Arabidopsis thaliana [Yamaoka 2011]
- expressed in HEK-293 cell; Homo sapiens [Morita 2012]
- expression in Escherichia coli; Vibrio parahaemolyticus [Huang 2020, Huang 2019]
- gene PSS1; Arabidopsis thaliana [Liu 2013]
- into the vector pBES for expression in Bacillus subtilis DB104; Escherichia coli [Zhang 2009]
- transformation of OsPSS-1-GFP in Arabidopsis thaliana protoplasts, subcellular localization in endoplasmic reticulum, plasma membrane, and trans-Golgi network/early endosomes; Oryza sativa Japonica Group [Ma 2016]

Purification:
- after ammonium sulfate precipitation on a SP-Sepharose and a Sephadex G-75 gel column; Escherichia coli [Zhang 2009]
- partial; Escherichia coli [Raetz 1974]

Application:
- food industry (phospholipids, especially phosphatidylserine, have many applications in functional food and pharmaceutical industries); Escherichia coli [Zhang 2009]

Enzyme: EC 2.7.8.8: CDP-diacylglycerol-serine O-phosphatidyltransferase.
KEGG pathways: Biosynthesis of secondary metabolites; Glycerophospholipid metabolism; Glycine, serine and threonine metabolism
BRENDA pathways: cardiolipin biosynthesis; phosphatidylethanolamine bioynthesis
MetaCyc pathways: cardiolipin biosynthesis I; cardiolipin biosynthesis II; cardiolipin biosynthesis III; phosphatidylglycerol biosynthesis I; phosphatidylglycerol biosynthesis II; phosphatidylserine and phosphatidylethanolamine biosynthesis I; superpathway of phospholipid biosynthesis II (plants); type I lipoteichoic acid biosynthesis (S. aureus)
Protein:
- Escherichia coli, Bacillus subtilis, Candida albicans, Homo sapiens, Ipomoea batatas, Cryptococcus neoformans [Larson 1976, Raetz 1974, Dowhan 1981, Dowhan 1992, Raetz 1972, Carman 1979, Ishinaga 1974, Raetz 1987, Louie 1986, Rilfors 1999, Matsumoto 1997, Linde 2004, Morii 2003, Chen 2010, Morita 2012, Shiino 2020, Yu 2020, Konarzewska 2019]
- cultivar japonica; Oryza sativa [Yin 2013]
- ecotype Col-0; Arabidopsis thaliana [Yamaoka 2011]
- A0A1C8C321; Salicornia europaea [Lv 2020]
- CHO1 (A0A1D8PF32); Candida albicans [Cassilly 2017]
- CHO1 (P08456); Saccharomyces cerevisiae [Han 2017]
- PSS1 (F4HXY7); Arabidopsis thaliana [Liu 2013]
- PSS1 (Q0JR55) (cv. Kitaake); Oryza sativa Japonica Group [Ma 2016]
- pssA (P23830); Escherichia coli [Zhang 2009]
- Q9KKF5; Vibrio parahaemolyticus [Huang 2020, Huang 2019]
Names used:
- base-exchange-type -phosphatidylserine synthase; Arabidopsis thaliana [Yamaoka 2011]
- CDP-diacylglycerol:L-serine O-phosphatidyltransferase; Escherichia coli [Zhang 2009]
- CHO1; Candida albicans, Saccharomyces cerevisiae, Cryptococcus neoformans [Chen 2010, Han 2017, Cassilly 2017, Konarzewska 2019]
- OsPSS; Oryza sativa Japonica Group [Ma 2016]
- OsPSS-1; Oryza sativa Japonica Group [Ma 2016]
- phosphatidylserine synthase; Escherichia coli, Homo sapiens, Oryza sativa, Oryza sativa Japonica Group [Linde 2004, Zhang 2009, Morita 2012, Yin 2013, Ma 2016]
- phosphatidylserine synthase 1; Arabidopsis thaliana [Liu 2013]
- phosphatidylserine synthase1; Arabidopsis thaliana [Yamaoka 2011]
- phosphatidylserine synthetase; Candida albicans [Chen 2010]
- PS synthase; Candida albicans [Chen 2010]
- PSS; Escherichia coli, Oryza sativa, Vibrio parahaemolyticus [Zhang 2009, Yin 2013, Huang 2020, Huang 2019]
- PSS1; Arabidopsis thaliana, Ipomoea batatas [Liu 2013, Yu 2020]
- PSS1 (isoform); Homo sapiens, Arabidopsis thaliana [Morita 2012, Yamaoka 2011]
- PssA; Escherichia coli [Shiino 2020]
- PtdSer synthase; Escherichia coli [Linde 2004]
- SUI1 (shortened uppermost internode 1, gene name); Oryza sativa [Yin 2013]

References:
[Larson 1976] Larson, T.J.; Dowhan, W. Ribosomal-associated phosphatidylserine synthetase from Escherichia coli: purification by substrate-specific elution from phosphocellulose using cytidine 5-diphospho-1,2-diacyl-sn-glycerol (1976), Biochemistry, 15, 5212-5218.
[Raetz 1974] Raetz, C.R.H.; Kennedy, E.P. Partial purification and properties of phosphatidylserine synthetase from Escherichia coli (1974), J. Biol. Chem., 249, 5038-5045.
[Dowhan 1981] Dowhan, W.; Larson, T. Phosphatidylserine synthase from Escherichia coli (1981), Methods Enzymol., 71, 561-571.
[Dowhan 1992] Dowhan, W. Phosphatidylserine synthase from Escherichia coli (1992), Methods Enzymol., 209, 287-298.
[Raetz 1972] Raetz, C.R.H.; Kennedy, E.P. The association of phosphatidylserine synthetase with ribosomes in extracts of Escherichia coli (1972), J. Biol. Chem., 247, 2008-2014.
[Carman 1979] Carman, G.M.; Dowhan, W. Phosphatidylserine synthase from Escherichia coli. The role of Triton X-100 in catalysis (1979), J. Biol. Chem., 254, 8391-8397.
[Ishinaga 1974] Ishinaga, M.; Kato, M.; Kito, M. Effects of phospholipids on soluble phosphatidylserine synthetase of Escherichia coli (1974), FEBS Lett., 49, 201-202.
[Raetz 1987] Raetz, C.R.H.; Carman, G.M.; Dowhan, W.; Jiang, R.T.; Waszkuc, W.; Loffredo, W.; Tsai, M.D. Phospholipids chiral at phosphorus. Steric course of the reactions catalyzed by phosphatidylserine synthase from Escherichia coli and yeast (1987), Biochemistry, 26, 4022-4027.
[Louie 1986] Louie, K.; Chen, Y.C.; Dowhan, W. Substrate-induced membrane association of phosphatidylserine synthase from Escherichia coli (1986), J. Bacteriol., 165, 805-812.
[Rilfors 1999] Rilfors, L.; Niemi, A.; Haraldsson, S.; Edwards, K.; Andersson, A.S.; Dowhan, W. Reconstituted phosphatidylserine synthase from Escherichia coli is activated by anionic phospholipids and micelle-forming amphiphiles (1999), Biochim. Biophys. Acta, 1438, 281-294.
[Matsumoto 1997] Matsumoto, K. Phosphatidylserine synthase from bacteria (1997), Biochim. Biophys. Acta, 1348, 214-227.
[Linde 2004] Linde, K.; Grobner, G.; Rilfors, L. Lipid dependence and activity control of phosphatidylserine synthase from Escherichia coli (2004), FEBS Lett., 575, 77-80.
[Morii 2003] Morii, H.; Koga, Y. CDP-2,3-di-O-geranylgeranyl-sn-glycerol:L-serine O-archaetidyltransferase (archaetidylserine synthase) in the methanogenic archaeon Methanothermobacter thermautotrophicus (2003), J. Bacteriol., 185, 1181-1189.
[Zhang 2009] Zhang, Y.N.; Lu, F.P.; Chen, G.Q.; Li, Y.; Wang, J.L. Expression, purification, and characterization of phosphatidylserine synthase from Escherichia coli K12 in Bacillus subtilis (2009), J. Agric. Food Chem., 57, 122-126.
[Chen 2010] Chen, Y.L.; Montedonico, A.E.; Kauffman, S.; Dunlap, J.R.; Menn, F.M.; Reynolds, T.B. Phosphatidylserine synthase and phosphatidylserine decarboxylase are essential for cell wall integrity and virulence in Candida albicans (2010), Mol. Microbiol., 75, 1112-1132.
[Morita 2012] Morita, S.Y.; Shirakawa, S.; Kobayashi, Y.; Nakamura, K.; Teraoka, R.; Kitagawa, S.; Terada, T. Enzymatic measurement of phosphatidylserine in cultured cells (2012), J. Lipid Res., 53, 325-330.
[Yamaoka 2011] Yamaoka, Y.; Yu, Y.; Mizoi, J.; Fujiki, Y.; Saito, K.; Nishijima, M.; Lee, Y.; Nishida, I. Phosphatidylserine synthase1 is required for microspore development in Arabidopsis thaliana (2011), Plant J., 67, 648-661.
[Yin 2013] Yin, H.; Gao, P.; Liu, C.; Yang, J.; Liu, Z.; Luo, D. SUI-family genes encode phosphatidylserine synthases and regulate stem development in rice (2013), Planta, 237, 15-27.
[Liu 2013] Liu, C.; Yin, H.; Gao, P.; Hu, X.; Yang, J.; Liu, Z.; Fu, X.; Luo, D. Phosphatidylserine synthase 1 is required for inflorescence meristem and organ development in Arabidopsis (2013), J. Integr. Plant Biol., 55, 682-695.
[Ma 2016] Ma, J.; Cheng, Z.; Chen, J.; Shen, J.; Zhang, B.; Ren, Y.; Ding, Y.; Zhou, Y.; Zhang, H.; Zhou, K.; Wang, J.L.; Lei, C.; Zhang, X.; Guo, X.; Gao, H.; Bao, Y.; Wan, J.M. Phosphatidylserine synthase controls cell elongation especially in the uppermost internode in rice by regulation of exocytosis (2016), PLoS ONE, 11, e0153119.
[Han 2017] Han, G.S.; Carman, G.M. Yeast PAH1-encoded phosphatidate phosphatase controls the expression of CHO1-encoded phosphatidylserine synthase for membrane phospholipid synthesis (2017), J. Biol. Chem., 292, 13230-13242 .
[Huang 2020] Huang, R.Y.; Lee, C.Y. Characterization of a phosphatidylserine synthase of Vibrio parahaemolyticus (2020), Curr. Microbiol., 77, 710-715 .
[Shiino 2020] Shiino, H.; Furuta, S.; Kojima, R.; Kimura, K.; Endo, T.; Tamura, Y. Phosphatidylserine flux into mitochondria unveiled by organelle-targeted Escherichia coli phosphatidylserine synthase PssA (2020), FEBS J., 288, 3285-3299 .
[Cassilly 2017] Cassilly, C.; Farmer, A.; Montedonico, A.; Smith, T.; Campagna, S.; Reynolds, T. Role of phosphatidylserine synthase in shaping the phospholipidome of Candida albicans (2017), FEMS Yeast Res., 17, fox007 .
[Yu 2020] Yu, Y.; Xuan, Y.; Bian, X.; Zhang, L.; Pan, Z.; Kou, M.; Cao, Q.; Tang, Z.; Li, Q.; Ma, D.; Li, Z.; Sun, J. Overexpression of phosphatidylserine synthase IbPSS1 affords cellular Na+ homeostasis and salt tolerance by activating plasma membrane Na+/H+ antiport activity in sweet potato roots (2020), Hortic. Res., 7, 131 .
[Konarzewska 2019] Konarzewska, P.; Wang, Y.; Han, G.S.; Goh, K.J.; Gao, Y.G.; Carman, G.M.; Xue, C. Phosphatidylserine synthesis is essential for viability of the human fungal pathogen Cryptococcus neoformans (2019), J. Biol. Chem., 294, 2329-2339 .
[Huang 2019] Huang, R.Y.; Lee, C.Y. Molecular and functional evidence of phosphatidylserine synthase in Vibrio parahaemolyticus (2019), Microbiol. Immunol., 63, 119-129 .
[Lv 2020] Lv, S.; Tai, F.; Guo, J.; Jiang, P.; Lin, K.; Wang, D.; Zhang, X.; Li, Y. Phosphatidylserine synthase from Salicornia europaea is involved in plant salt tolerance by regulating plasma membrane stability (2020), Plant Cell Physiol., 62, 66-79 .